Immunological mechanisms in MIS-C (By Figdraw)
MIS-C pathogenesis: immune dysregulation & viral triggers. Tiantian Xu, et al. Front Immunol. 2025 Nov 26;16(NA). PMC12689932, F2

Immunological mechanisms in MIS-C (By Figdraw). MIS-C is a severe inflammatory syndrome associated with infection, characterized by aberrant activation of both innate and adaptive immunity. Innate immunity: TLR2 and TLR4 trigger pro-inflammatory cytokine release; TLR7 and TLR8 detect viral ssRNA, activating type I interferons via the MyD88 pathway; type I interferons bind to IFNAR receptor, activating JAK-STAT signaling and inducing interferon-stimulated genes (ISGs) to inhibit viral replication. Adaptive immunity: Antigen-presenting cells (APCs) process viral antigens and present them to naïve CD4+ and CD8+ T cells; activated CD4+ T cells differentiate into subsets such as Th1, secreting cytokines to coordinate immune responses; CD8+ T cells, with CD4+ T cell help, become cytotoxic T lymphocytes that directly kill infected cells; B cells, activated by CD4+ T cells, differentiate into plasma cells that secrete IgM and IgG antibodies through class switching; memory B and T cells are formed to provide long-term immunity. This dysregulated immune activation contributes to the hyperinflammation seen in MIS-C

Text mining of the figure suggests these Homo sapiens genes: APC, CD86, CD80, CD28, CD4, BCR, IL6, ACE2, TLR4, TLR2, MYD88, TLR7, TLR8
